Curated chemical-gene interactions, Comparative Toxicogenomics Database
Organism: Canis lupus familiaris

Effects on cell and tissue processes:
- the compound results in increased vasoconstriction, in Cerebral Arteries (PMID 1539859, 9495413)
- the compound results in increased vasoconstriction, in Lung, Blood Vessels (PMID 6571766)
- the compound results in increased vasoconstriction, in Kidney, Arteries (PMID 6177943)
- the compound results in increased vasoconstriction, in Mesenteric Arteries (PMID 3463562, 6177943)
- the compound results in increased vasoconstriction, in Coronary Vessels (PMID 10604953)
- Dobutamine promotes the reaction [the compound results in increased vasoconstriction], in Kidney, Arteries (PMID 6177943)
- Dobutamine promotes the reaction [the compound results in increased vasoconstriction], in Mesenteric Arteries (PMID 6177943)
- Irbesartan inhibits the reaction [the compound results in increased vasoconstriction], in Coronary Vessels (PMID 10604953)
- Isoflurane inhibits the reaction [the compound results in increased vasoconstriction], in Cerebral Arteries (PMID 1539859)
- Nifedipine inhibits the reaction [the compound results in increased vasoconstriction], in Lung, Blood Vessels (PMID 6571766)
- Verapamil promotes the reaction [the compound results in increased vasoconstriction], in Lung, Blood Vessels (PMID 6571766)

Compound: Dinoprost (MeSH D015237)
